RHEA:31239: uroporphyrinogen I + 4 H(+) = coproporphyrinogen I + 4 CO2

Left side:
- uroporphyrinogen I [uroporphyrinogen I(8−)]: CHEBI:62626; formula C40H36N4O16, charge -8; SMILES O=C([O-])CCc1c2[nH]c(c1CC(=O)[O-])Cc1[nH]c(c(CC(=O)[O-])c1CCC(=O)[O-])Cc1[nH]c(c(CC(=O)[O-])c1CCC(=O)[O-])Cc1[nH]c(c(CC(=O)[O-])c1CCC(=O)[O-])C2
- 4 x H(+) [hydron]: CHEBI:15378; formula H, charge 1; SMILES [H+]
Right side:
- coproporphyrinogen I [coproporphyrinogen I(4−)]: CHEBI:62631; formula C36H40N4O8, charge -4; SMILES Cc1c2[nH]c(c1CCC(=O)[O-])Cc1[nH]c(c(CCC(=O)[O-])c1C)Cc1[nH]c(c(CCC(=O)[O-])c1C)Cc1[nH]c(c(CCC(=O)[O-])c1C)C2
- 4 x CO2 [carbon dioxide]: CHEBI:16526; formula CO2, charge 0; SMILES O=C=O
Reaction SMILES (left to right): O=C([O-])CCC1=C2CC3=C(CC(=O)[O-])C(CCC(=O)[O-])=C(C/C4=C(CC(=O)[O-])/C(CCC(=O)[O-])=C(/CC5=C(CC(=O)[O-])C(CCC(=O)[O-])=C(CC(=C1CC(=O)[O-])N2)N5)N4)N3.[H+].[H+].[H+].[H+]>>CC1=C2CC3=C(CCC(=O)[O-])C(C)=C(CC4=C(CCC(=O)[O-])C(C)=C(CC5=C(CCC(=O)[O-])C(C)=C(CC(=C1CCC(=O)[O-])N2)N5)N4)N3.O=C=O.O=C=O.O=C=O.O=C=O
Status: approved, chemically balanced.
Cross-references: Reactome R-HSA-190182.3; KEGG R04972; MetaCyc RXN-10642

Enzymes curated in Swiss-Prot (8 proteins, 8 organisms):
- Homo sapiens (Human): UROD, Uroporphyrinogen decarboxylase (P06132; physiological direction left-to-right; experimental; PMID:11719352, PMID:14633982, PMID:21668429)
- Saccharomyces cerevisiae (strain ATCC 204508 / S288c) (Baker's yeast): HEM12, Uroporphyrinogen decarboxylase (P32347; experimental; PMID:2180703)
- Danio rerio (Zebrafish) (Brachydanio rerio): urod, Uroporphyrinogen decarboxylase (Q9PTS2; physiological direction left-to-right; by similarity)
- Mus musculus (Mouse): Urod, Uroporphyrinogen decarboxylase (P70697; physiological direction left-to-right; by similarity)
- Ovis aries (Sheep): UROD, Uroporphyrinogen decarboxylase (Q8HY31; physiological direction left-to-right; by similarity)
- Pongo abelii (Sumatran orangutan) (Pongo pygmaeus abelii): UROD, Uroporphyrinogen decarboxylase (Q5RDK5; physiological direction left-to-right; by similarity)
- Rattus norvegicus (Rat): Urod, Uroporphyrinogen decarboxylase (P32362; physiological direction left-to-right; by similarity)
- Schizosaccharomyces pombe (strain 972 / ATCC 24843) (Fission yeast): hem12, Uroporphyrinogen decarboxylase (Q9USJ5; by similarity)
